Asah1, N-acylsphingosine amidohydrolase 1 (Mus musculus)

Lipid-related gene in the LIPID MAPS Proteome Database (LMP001776). Gene ID 11886. UniProt Q78P93.

Synonyms: 2310081N20Rik; AC; Asah
Map Location: 8 A4 8
GO function: ceramidase activity (IDA)
GO process: lipid metabolic process (IEA); lung development (IEA); response to organic substance (IEA)
GO component: extracellular vesicular exosome (IEA); lysosome (IEA)
Domains: Acid ceramidase, N-terminal; Acid_ceramidase-like; Choloylglycine hydrolase/NAAA C-terminal